Organism: Carcinus maenas (Common shore crab) (Green crab)

Sub-pathway: D-glyceraldehyde 3-phosphate and beta-D-fructose 6-phosphate from D-ribose 5-phosphate and D-xylulose 5-phosphate (non-oxidative stage)
Step 2 of 3: Transaldolase, UniProt P80427, EC 2.2.1.2
  D-sedoheptulose 7-phosphate + D-glyceraldehyde 3-phosphate = D-erythrose 4-phosphate + beta-D-fructose 6-phosphate [RHEA:17053]
  Location: Cytoplasm

Pathway: pentose phosphate pathway (carbohydrate degradation) in Carcinus maenas (Common shore crab) (Green crab).
